MNXR206634: reaction in the MetaNetX namespace

Reaction: (7Z,10Z,13Z,16Z)-docosatetraenoyl-CoA (MNXM1104760) + malonyl-CoA (MNXM1106093) = CO2 (MNXM13) + CoA (MNXM727276) + 3-oxo-(6Z,9Z,12Z,15Z,18Z)-tetracosapentaenoyl-CoA (MNXM739237)
Not balanced or not checked.

The same reaction in each source database:
- VMH RE3148C: adrenyl coenzyme A + Malonyl-CoA => h + Carbon dioxide + Coenzyme A + 3-oxo-all-cis-6,9,12,15,18-tetracosapentaenoyl-CoA
- VMH RE3148R: Malonyl-CoA + adrenyl coenzyme A => h + Carbon dioxide + Coenzyme A + 3-oxo-all-cis-6,9,12,15,18-tetracosapentaenoyl-CoA
